kaempferol (part 2 of 2)
Homo sapiens, Comparative Toxicogenomics Database, MeSH C006552

- kaempferol results in decreased expression of and results in decreased activity of MMP2 protein (PMID 26408079)
- kaempferol inhibits the reaction [Paraquat results in increased expression of MUC5AC mRNA] (PMID 25177032)
- Fulvestrant inhibits the reaction [kaempferol results in increased expression of MYBL1 mRNA] (PMID 33405908)
- kaempferol inhibits the reaction [lipopolysaccharide, Escherichia coli O111 B4 results in increased phosphorylation of MYL2 protein] (PMID 38823539)
- [Verapamil co-treated with kaempferol] results in decreased expression of NANOG mRNA (PMID 35063459)
- [Verapamil co-treated with kaempferol] results in decreased expression of NANOG protein (PMID 35063459)
- [kaempferol co-treated with Quercetin] results in increased expression of NFE2L2 mRNA (PMID 25111660)
- kaempferol inhibits the reaction [Benzo(a)pyrene results in increased expression of NFE2L2 mRNA] (PMID 21256954)
- kaempferol inhibits the reaction [Tetradecanoylphorbol Acetate results in increased degradation of NFKBIA protein] (PMID 20438634)
- kaempferol inhibits the reaction [Paraquat results in increased expression of NOX4 mRNA] (PMID 25177032)
- [pterostilbene co-treated with kaempferol] results in increased expression of NQO1 protein (PMID 25111660)
- [Quercetin co-treated with kaempferol] results in increased expression of NQO1 protein (PMID 25111660)
- kaempferol analog inhibits the reaction [Acetaminophen results in decreased expression of NR1H4 mRNA] (PMID 36150480)
- kaempferol binds to and results in increased activity of NR1I2 protein (PMID 33049310)
- kaempferol inhibits the reaction [lipopolysaccharide, Escherichia coli O111 B4 results in decreased expression of OCLN protein] (PMID 38823539)
- 3',4'-dihydroxyflavone analog inhibits the reaction [kaempferol results in increased cleavage of PARP1 protein] (PMID 16014620)
- kaempferol inhibits the reaction [Progesterone binds to PGR protein] (PMID 14579009)
- [Verapamil co-treated with kaempferol] results in decreased expression of POU5F1 mRNA (PMID 35063459)
- [Verapamil co-treated with kaempferol] results in decreased expression of POU5F1 protein (PMID 35063459)
- dorsomorphin inhibits the reaction [[kaempferol co-treated with Luteolin] inhibits the reaction [TGFB1 protein results in decreased expression of PPARG mRNA]] (PMID 37308028)
- kaempferol binds to and results in increased activity of PPARG protein (PMID 33049310)
- [kaempferol co-treated with Luteolin] inhibits the reaction [TGFB1 protein results in decreased expression of PPARG mRNA] (PMID 37308028)
- dorsomorphin inhibits the reaction [[kaempferol co-treated with Luteolin] inhibits the reaction [TGFB1 protein results in decreased expression of PRKAA1 mRNA]] (PMID 37308028)
- [kaempferol co-treated with Luteolin] inhibits the reaction [TGFB1 protein results in decreased expression of PRKAA1 mRNA] (PMID 37308028)
- kaempferol inhibits the reaction [TGFA protein results in increased expression of PTGS2 mRNA] (PMID 10783318)
- kaempferol inhibits the reaction [Uric Acid promotes the reaction [PYCARD protein binds to PYCARD protein]] (PMID 29960001)
- kaempferol inhibits the reaction [Tetradecanoylphorbol Acetate results in increased phosphorylation of RELA protein] (PMID 20438634)
- [Vitamin E co-treated with Quercetin co-treated with kaempferol co-treated with 3,4-dihydroxyphenylethanol] results in increased expression of RPA3 mRNA (PMID 16797527)
- kaempferol inhibits the reaction [lipopolysaccharide, Escherichia coli O111 B4 results in decreased expression of S1PR1 protein] (PMID 38823539)
- kaempferol inhibits the reaction [TNF protein results in increased expression of SELE protein] (PMID 16987811)
- kaempferol inhibits the reaction [SLC16A1 protein results in increased uptake of Lactic Acid] (PMID 25719685)
- kaempferol inhibits the reaction [SLC2A1 protein affects the transport of Glucose] (PMID 14642735)
- kaempferol inhibits the reaction [SLC2A1 protein results in increased uptake of 2-(N-(7-nitrobenz-2-oxa-1,3-diazol-4-yl)amino)-2-deoxyglucose] (PMID 36870413)
- kaempferol inhibits the reaction [SLCO1B1 protein results in increased import of Atorvastatin] (PMID 22394605)
- kaempferol inhibits the reaction [SLCO1B1 protein results in increased import of Sulfobromophthalein] (PMID 22394605)
- [kaempferol results in decreased activity of SLCO1B1 protein] which results in decreased uptake of Fluvastatin (PMID 32259555)
- kaempferol inhibits the reaction [SLCO1B3 protein results in increased import of Sulfobromophthalein] (PMID 22394605)
- kaempferol binds to and affects the folding of SOD1 protein mutant form (PMID 30260512)
- [pterostilbene co-treated with kaempferol] results in increased expression of SOD1 protein (PMID 25111660)
- [Quercetin co-treated with kaempferol] results in increased expression of SOD1 protein (PMID 25111660)
- [Verapamil co-treated with kaempferol] results in decreased expression of SOX2 mRNA (PMID 35063459)
- kaempferol inhibits the reaction [lipopolysaccharide, Escherichia coli O111 B4 results in decreased expression of SPHK1 protein] (PMID 38823539)
- kaempferol inhibits the reaction [Lipopolysaccharides results in decreased expression of SPHK1 protein] (PMID 36243145)
- [Vitamin E co-treated with Quercetin co-treated with kaempferol co-treated with 3,4-dihydroxyphenylethanol] results in decreased expression of STAT2 mRNA (PMID 16797527)
- kaempferol inhibits the reaction [lipopolysaccharide, Escherichia coli O111 B4 results in decreased expression of TJP1 protein] (PMID 38823539)
- kaempferol inhibits the reaction [Lipopolysaccharides results in increased secretion of TNF protein] (PMID 28711657)
- kaempferol inhibits the reaction [Tetradecanoylphorbol Acetate results in increased expression of TNFAIP3 mRNA] (PMID 20438634)
- Caffeine inhibits the reaction [kaempferol results in increased phosphorylation of TP53 protein] (PMID 19028473)
- TP53 protein affects the susceptibility to kaempferol (PMID 19028473)
- kaempferol inhibits the reaction [Lipopolysaccharides results in increased secretion of TSLP protein] (PMID 28711657)
- UGT1A1 protein results in increased glucuronidation of kaempferol (PMID 14557274)
- UGT1A10 protein results in increased glucuronidation of kaempferol (PMID 14557274)
- UGT1A3 mutant form affects the glucuronidation of kaempferol (PMID 16738032)
- UGT1A3 protein results in increased glucuronidation of kaempferol (PMID 16738032)
- UGT1A7 protein results in increased glucuronidation of kaempferol (PMID 14557274)
- UGT1A8 protein results in increased glucuronidation of kaempferol (PMID 14557274)
- UGT1A9 protein results in increased glucuronidation of kaempferol (PMID 14557274)
- kaempferol inhibits the reaction [Tetradecanoylphorbol Acetate results in increased expression of VEGFA mRNA] (PMID 20438634)

Effects on cell and tissue processes:
- kaempferol results in decreased activation of protein kinase B activity, in Hepatocytes, Cell Line, Tumor (PMID 34156145)
- kaempferol analog inhibits the reaction [Acetaminophen results in increased alkaline phosphatase activity], in Hepatocytes, Cell Line (PMID 36150480)
- kaempferol results in increased antioxidant activity, in Hep G2 Cells (PMID 25111660)
- 3',4'-dihydroxyflavone analog inhibits the reaction [kaempferol results in increased apoptotic process], in Keratinocytes, Cell Line, Transformed (PMID 16014620)
- 3-methyladenine inhibits the reaction [kaempferol inhibits the reaction [Rotenone results in increased apoptotic process]], in Neurons, Cell Line, Tumor (PMID 20594614)
- Ammonium Chloride inhibits the reaction [kaempferol inhibits the reaction [Rotenone results in increased apoptotic process]], in Neurons, Cell Line, Tumor (PMID 20594614)
- ATG5 protein affects the reaction [kaempferol inhibits the reaction [Rotenone results in increased apoptotic process]], in Neurons, Cell Line, Tumor (PMID 20594614)
- Cyclosporine inhibits the reaction [kaempferol inhibits the reaction [Rotenone results in increased apoptotic process]], in Neurons, Cell Line, Tumor (PMID 20594614)
- kaempferol affects the reaction [Oxidopamine results in increased apoptotic process], in Neurons, Cell Line, Tumor (PMID 20594614)
- kaempferol inhibits the reaction [1-Methyl-4-phenylpyridinium results in increased apoptotic process], in Neurons, Cell Line, Tumor (PMID 20594614)
- kaempferol inhibits the reaction [Paraquat results in increased apoptotic process], in Neurons, Cell Line, Tumor (PMID 20594614)
- kaempferol inhibits the reaction [Rotenone results in increased apoptotic process], in Neurons, Cell Line, Tumor (PMID 20594614)
- kaempferol promotes the reaction [Etoposide results in increased apoptotic process], in Keratinocytes, Cell Line, Transformed (PMID 16014620)
- kaempferol results in increased apoptotic process, in Brain, Cell Line, Tumor (PMID 26408079)
- kaempferol results in increased apoptotic process, in Keratinocytes, Cell Line, Transformed (PMID 16014620)
- kaempferol results in increased apoptotic process, in K562 Cells (PMID 20438634)
- Tetradecanoylphorbol Acetate affects the reaction [kaempferol results in increased apoptotic process], in K562 Cells (PMID 20438634)
- 3-methylquercetin promotes the reaction [[kaempferol results in increased activity of ABCB1 protein] which results in increased ATP hydrolysis activity], in Mouth, Epidermis, Cell Line, Tumor (PMID 34217736)
- Genistein promotes the reaction [[kaempferol results in increased activity of ABCB1 protein] which results in increased ATP hydrolysis activity], in Mouth, Epidermis, Cell Line, Tumor (PMID 34217736)
- [kaempferol results in increased activity of ABCB1 protein] which results in increased ATP hydrolysis activity, in Mouth, Epidermis, Cell Line, Tumor (PMID 34217736)
- morin promotes the reaction [[kaempferol results in increased activity of ABCB1 protein] which results in increased ATP hydrolysis activity], in Mouth, Epidermis, Cell Line, Tumor (PMID 34217736)
- Quercetin promotes the reaction [[kaempferol results in increased activity of ABCB1 protein] which results in increased ATP hydrolysis activity], in Mouth, Epidermis, Cell Line, Tumor (PMID 34217736)
- Verapamil promotes the reaction [[kaempferol results in increased activity of ABCB1 protein] which results in increased ATP hydrolysis activity], in Mouth, Epidermis, Cell Line, Tumor (PMID 34217736)
- kaempferol results in increased autophagosome assembly, in Neurons, Cell Line, Tumor (PMID 20594614)
- [Rotenone co-treated with kaempferol] results in increased autophagosome assembly, in Neurons, Cell Line, Tumor (PMID 20594614)
- kaempferol results in increased autophagy, in Neurons, Cell Line, Tumor (PMID 20594614)
- kaempferol inhibits the reaction [Paraquat results in increased cell death], in Bronchi, Epithelial Cells, Cell Line, Transformed (PMID 25177032)
- kaempferol results in decreased cell migration, in Brain, Cell Line, Tumor (PMID 26408079)
- Fulvestrant inhibits the reaction [kaempferol results in increased cell population proliferation], in MCF-7 Cells (PMID 24213142)
- kaempferol results in decreased cell population proliferation, in Hep G2 Cells (PMID 25111660)
- kaempferol results in increased cell population proliferation, in MCF-7 Cells (PMID 24213142)
- kaempferol analog inhibits the reaction [Acetaminophen results in decreased cellular metabolic process], in Hepatocytes, Cell Line (PMID 36150480)
- [kaempferol co-treated with Luteolin] inhibits the reaction [TGFB1 protein results in increased cellular metabolic process], in Lung, Fibroblasts, Cell Line (PMID 37308028)
- kaempferol promotes the reaction [Verapamil results in decreased cellular metabolic process], in Breast, Cell Line, Tumor (PMID 35063459)
- kaempferol promotes the reaction [Verapamil results in decreased cellular metabolic process], in Breast, Tumor Cells, Cultured (PMID 35063459)
- kaempferol results in decreased cellular metabolic process, in Breast, Cell Line, Tumor (PMID 35063459, 36893906)
- kaempferol results in decreased cellular metabolic process, in Breast, Tumor Cells, Cultured (PMID 35063459)
- kaempferol results in decreased cellular metabolic process, in MCF-7 Cells (PMID 36893906)
- kaempferol results in decreased cellular metabolic process, in Thyroid Gland, Cell Line, Tumor (PMID 37115092)
- Verapamil promotes the reaction [kaempferol results in decreased cellular metabolic process], in Breast, Cell Line, Tumor (PMID 35063459)
- Verapamil promotes the reaction [kaempferol results in decreased cellular metabolic process], in Breast, Tumor Cells, Cultured (PMID 35063459)
- kaempferol inhibits the reaction [[Tetradecanoylphorbol Acetate co-treated with RELA protein co-treated with NFKB1 protein] results in increased DNA binding], in K562 Cells (PMID 20438634)
- kaempferol inhibits the reaction [[Tetradecanoylphorbol Acetate co-treated with RELA protein co-treated with RELA protein] results in increased DNA binding], in K562 Cells (PMID 20438634)
- kaempferol inhibits the reaction [[Tetradecanoylphorbol Acetate results in increased activity of NFE2L2 protein] which results in increased DNA binding], in K562 Cells (PMID 20438634)
- kaempferol inhibits the reaction [[lipopolysaccharide, Escherichia coli O111 B4 results in decreased endothelial cell-cell adhesion] which results in increased uptake of fluorescein isothiocyanate dextran], in Human Umbilical Vein Endothelial Cells (PMID 38823539)
- [Polyphenols affects excretion] which results in increased abundance of kaempferol, in Urine (PMID 12805248)
- [kaempferol affects mitotic cell cycle process] which results in decreased G0 to G1 transition, in Breast, Cell Line, Tumor (PMID 35063459)
- [kaempferol affects mitotic cell cycle process] which results in increased G2/M transition of mitotic cell cycle, in Breast, Cell Line, Tumor (PMID 35063459)
- kaempferol analog inhibits the reaction [[Acetaminophen affects glutathione metabolic process] which results in decreased abundance of Glutathione], in Hepatocytes, Cell Line (PMID 36150480)
- kaempferol inhibits the reaction [[IL1B protein co-treated with TNF protein co-treated with IFNG protein] results in increased hydrogen peroxide biosynthetic process], in Human Umbilical Vein Endothelial Cells (PMID 18394220)
- kaempferol inhibits the reaction [Rotenone results in increased hydrogen peroxide biosynthetic process], in Neurons, Cell Line, Tumor (PMID 20594614)
- kaempferol analog inhibits the reaction [Acetaminophen results in increased L-aspartate:2-oxoglutarate aminotransferase activity], in Hepatocytes, Cell Line (PMID 36150480)
- kaempferol affects the reaction [Glucose promotes the reaction [Copper Sulfate results in increased lipid catabolic process]], in Plasma (PMID 19489629)
- kaempferol inhibits the reaction [Paraquat results in increased lipid catabolic process], in Bronchi, Epithelial Cells, Cell Line, Transformed (PMID 25177032)
- kaempferol affects the reaction [Glucose promotes the reaction [Copper Sulfate results in increased low-density lipoprotein particle remodeling]], in Plasma (PMID 19489629)
- kaempferol inhibits the reaction [IL32 protein results in increased macrophage differentiation], in Monocytes, Cell Line (PMID 28711657)
- kaempferol inhibits the reaction [Rotenone results in decreased mitochondrion organization], in Neurons, Cell Line, Tumor (PMID 20594614)
- kaempferol affects mitotic cell cycle process, in Breast, Cell Line, Tumor (PMID 35063459)
- [kaempferol affects mitotic cell cycle process] which results in increased mitotic S phase, in Breast, Cell Line, Tumor (PMID 35063459)
- 2-(2-amino-3-methoxyphenyl)-4H-1-benzopyran-4-one inhibits the reaction [kaempferol results in increased negative regulation of cell migration], in Retinal Pigment Epithelium, Cell Line (PMID 30499162)
- kaempferol results in increased negative regulation of cell migration, in Retinal Pigment Epithelium, Cell Line (PMID 30499162)
- kaempferol results in increased negative regulation of cell migration, in Hepatocytes, Cell Line, Tumor (PMID 34156145)
- kaempferol inhibits the reaction [Methotrexate results in increased negative regulation of cell population proliferation], in HEK293 Cells (PMID 32259555)
- kaempferol inhibits the reaction [[IL1B protein co-treated with TNF protein co-treated with IFNG protein] results in increased nitric oxide biosynthetic process], in Human Umbilical Vein Endothelial Cells (PMID 18394220)
- kaempferol inhibits the reaction [Lipopolysaccharides results in increased nitric oxide biosynthetic process], in Monocytes, Cell Line (PMID 28711657)
- Glucose inhibits the reaction [kaempferol results in increased positive regulation of cell death], in MCF-7 Cells (PMID 25719685)
- kaempferol results in increased positive regulation of cell death, in Prostate, Cell Line, Tumor (PMID 25446499)
- kaempferol results in increased positive regulation of cell death, in HeLa Cells (PMID 25446499)
- kaempferol results in increased positive regulation of cell death, in HCT116 Cells (PMID 25446499)
- kaempferol results in increased positive regulation of cell death, in MCF-7 Cells (PMID 25446499, 25719685)
- kaempferol results in increased positive regulation of cell death, in HEK293 Cells (PMID 25446499)
- kaempferol results in increased positive regulation of cell death, in HL-60 Cells (PMID 16158945)
- kaempferol results in increased positive regulation of cell death, in Mouth, Epithelial Cells, Cell Line, Tumor (PMID 16158945)
- Glucose inhibits the reaction [kaempferol results in decreased positive regulation of cell population proliferation], in MCF-7 Cells (PMID 25719685)
- kaempferol results in decreased positive regulation of cell population proliferation, in MCF-7 Cells (PMID 25719685)
- kaempferol results in increased positive regulation of cell population proliferation, in MCF-7 Cells (PMID 35307500)
- kaempferol results in decreased positive regulation of glucose import, in MCF-7 Cells (PMID 25719685)
- [kaempferol results in decreased positive regulation of glucose import] which results in decreased uptake of Deoxyglucose, in MCF-7 Cells (PMID 25719685)
- [kaempferol results in decreased positive regulation of glucose import] which results in decreased uptake of Lactic Acid, in MCF-7 Cells (PMID 25719685)
- kaempferol results in increased positive regulation of mitotic cell cycle, in MCF-7 Cells (PMID 35307500)
- kaempferol inhibits the reaction [[Uric Acid promotes the reaction [PYCARD protein binds to PYCARD protein]] which results in increased positive regulation of protein homooligomerization], in THP-1 Cells (PMID 29960001)
- kaempferol inhibits the reaction [[IL1B protein results in increased protein K63-linked ubiquitination] which results in increased ubiquitination of MAP3K7 protein], in HEK293 Cells (PMID 30769083)
- kaempferol inhibits the reaction [[IL1B protein results in increased protein K63-linked ubiquitination] which results in increased ubiquitination of TRAF6 protein], in HEK293 Cells (PMID 30769083)
- kaempferol inhibits the reaction [Lipopolysaccharides results in increased protein K63-linked ubiquitination], in Lung (PMID 30769083)
- ATG5 protein affects the reaction [kaempferol inhibits the reaction [Rotenone results in increased protein oxidation]], in Neurons, Cell Line, Tumor, Mitochondria (PMID 20594614)
- kaempferol inhibits the reaction [Rotenone results in increased protein oxidation], in Neurons, Cell Line, Tumor, Mitochondria (PMID 20594614)
- 3',4'-dihydroxyflavone analog inhibits the reaction [kaempferol results in increased reactive oxygen species biosynthetic process], in Keratinocytes, Cell Line, Transformed (PMID 16014620)
- kaempferol inhibits the reaction [Paraquat results in increased reactive oxygen species biosynthetic process], in Bronchi, Epithelial Cells, Cell Line, Transformed (PMID 25177032)
- kaempferol promotes the reaction [Etoposide results in increased reactive oxygen species biosynthetic process], in Keratinocytes, Cell Line, Transformed (PMID 16014620)
- kaempferol results in decreased reactive oxygen species biosynthetic process, in Hep G2 Cells (PMID 19958256)
- kaempferol results in increased reactive oxygen species biosynthetic process, in Keratinocytes, Cell Line, Transformed (PMID 16014620)
- kaempferol analog inhibits the reaction [[Acetaminophen affects reactive oxygen species metabolic process] which results in increased abundance of Reactive Oxygen Species], in Hepatocytes, Cell Line (PMID 36150480)
- kaempferol inhibits the reaction [Hydrogen Peroxide results in increased reactive oxygen species metabolic process], in Hep G2 Cells (PMID 25111660)
- kaempferol promotes the reaction [pterostilbene inhibits the reaction [Hydrogen Peroxide results in increased reactive oxygen species metabolic process]], in Hep G2 Cells (PMID 25111660)
- kaempferol promotes the reaction [Quercetin inhibits the reaction [Hydrogen Peroxide results in increased reactive oxygen species metabolic process]], in Hep G2 Cells (PMID 25111660)
- pterostilbene promotes the reaction [kaempferol inhibits the reaction [Hydrogen Peroxide results in increased reactive oxygen species metabolic process]], in Hep G2 Cells (PMID 25111660)
- Quercetin promotes the reaction [kaempferol inhibits the reaction [Hydrogen Peroxide results in increased reactive oxygen species metabolic process]], in Hep G2 Cells (PMID 25111660)
- kaempferol inhibits the reaction [Rotenone affects regulation of mitochondrial membrane potential], in Neurons, Cell Line, Tumor, Mitochondria (PMID 20594614)
- ATG5 protein affects the reaction [kaempferol inhibits the reaction [Rotenone results in increased superoxide anion generation]], in Neurons, Cell Line, Tumor (PMID 20594614)
- kaempferol inhibits the reaction [Rotenone results in increased superoxide anion generation], in Neurons, Cell Line, Tumor (PMID 20594614)
- kaempferol affects the reaction [[Copper Sulfate co-treated with Glucose] results in increased vitamin E metabolic process], in Plasma (PMID 19489629)
- [[Aroclors co-treated with Glutathione co-treated with Uridine Diphosphate Glucuronic Acid co-treated with Phosphoadenosine Phosphosulfate] results in increased xenobiotic metabolic process] inhibits the reaction [kaempferol binds to and results in increased activity of ESR1 protein], in Bone and Bones, Cell Line, Tumor (PMID 29162470)
